HhAntag691
organism not stated, Comparative Toxicogenomics Database, MeSH C538724

HhAntag691 results in decreased activity of protein:
- SMO (PMID 22087285)

Interactions in context:
- HhAntag691 inhibits the reaction [1,4-diaminocyclohexane analog results in increased expression of GLI1 mRNA] (PMID 24973920)

Effects on cell and tissue processes:
- HhAntag691 results in increased negative regulation of smoothened signaling pathway (PMID 34608745)
